MNXR179409: RXN-1241-(NADP)

Reaction: (E)-ferulate + NADPH = NADP(+) + (E)-coniferaldehyde
Not balanced or not checked.
Compounds:
- (E)-ferulate (MNXM573; chebi:29749), C10H9O4, charge -1, SMILES COC1=CC(/C=C/C(=O)[O-])=CC=C1O
- NADPH (MNXM738702; chebi:57783), C21H26N7O17P3, charge -4, SMILES NC(=O)C1=CN([C@@H]2O[C@H](COP(=O)([O-])OP(=O)([O-])OC[C@H]3O[C@@H](N4C=NC5=C4N=CN=C5N)[C@H](OP(=O)([O-])[O-])[C@@H]3O)[C@@H](O)[C@H]2O)C=CC1
- NADP(+) (MNXM5; chebi:58349), C21H25N7O17P3, charge -3, SMILES NC(=O)C1=CC=C[N+]([C@@H]2O[C@H](COP(=O)([O-])OP(=O)([O-])OC[C@H]3O[C@@H](N4C=NC5=C4N=CN=C5N)[C@H](OP(=O)([O-])[O-])[C@@H]3O)[C@@H](O)[C@H]2O)=C1
- (E)-coniferaldehyde (MNXM858; chebi:16547), C10H10O3, charge 0, SMILES COC1=CC(/C=C/C=O)=CC=C1O

The same reaction in each source database:
- ModelSEED rxn30782 (RXN-1241-(NADP); reac_648): NADP + Ferulaldehyde = NADPH + Ferulate
